Risankizumab (USAN/INN)
KEGG drug D11052
Also called: Risankizumab (genetical recombination) (JAN); Risankizumab-rzaa; Skyrizi (TN)

[Properties]
Formula: C6476H9992N1720O2016S44
Exact mass: 145519.9940
Mol weight: 145609.88
Type: Peptide Monoclonal antibody
Sequence: (A chain) QVQLVQSGAE VKKPGSSVKV SCKASGYTFT DQTIHWMRQA PGQGLEWIGY IYPRDDSPKY NENFKGKVTI TADKSTSTAY MELSSLRSED TAVYYCAIPD RSGYAWFIYW GQGTLVTVSS ASTKGPSVFP LAPSSKSTSG GTAALGCLVK DYFPEPVTVS WNSGALTSGV HTFPAVLQSS GLYSLSSVVT VPSSSLGTQT YICNVNHKPS NTKVDKRVEP KSCDKTHTCP PCPAPEAAGG PSVFLFPPKP KDTLMISRTP EVTCVVVDVS HEDPEVKFNW YVDGVEVHNA KTKPREEQYN STYRVVSVLT VLHQDWLNGK EYKCKVSNKA LPAPIEKTIS KAKGQPREPQ VYTLPPSREE MTKNQVSLTC LVKGFYPSDI AVEWESNGQP ENNYKTTPPV LDSDGSFFLY SKLTVDKSRW QQGNVFSCSV MHEALHNHYT QKSLSLSPG (B chain) QVQLVQSGAE VKKPGSSVKV SCKASGYTFT DQTIHWMRQA PGQGLEWIGY IYPRDDSPKY NENFKGKVTI TADKSTSTAY MELSSLRSED TAVYYCAIPD RSGYAWFIYW GQGTLVTVSS ASTKGPSVFP LAPSSKSTSG GTAALGCLVK DYFPEPVTVS WNSGALTSGV HTFPAVLQSS GLYSLSSVVT VPSSSLGTQT YICNVNHKPS NTKVDKRVEP KSCDKTHTCP PCPAPEAAGG PSVFLFPPKP KDTLMISRTP EVTCVVVDVS HEDPEVKFNW YVDGVEVHNA KTKPREEQYN STYRVVSVLT VLHQDWLNGK EYKCKVSNKA LPAPIEKTIS KAKGQPREPQ VYTLPPSREE MTKNQVSLTC LVKGFYPSDI AVEWESNGQP ENNYKTTPPV LDSDGSFFLY SKLTVDKSRW QQGNVFSCSV MHEALHNHYT QKSLSLSPG (C chain) DIQMTQSPSS LSASVGDRVT ITCKASRDVA IAVAWYQQKP GKVPKLLIYW ASTRHTGVPS RFSGSGSRTD FTLTISSLQP EDVADYFCHQ YSSYPFTFGS GTKLEIKRTV AAPSVFIFPP SDEQLKSGTA SVVCLLNNFY PREAKVQWKV DNALQSGNSQ ESVTEQDSKD STYSLSSTLT LSKADYEKHK VYACEVTHQG LSSPVTKSFN RGEC (D chain) DIQMTQSPSS LSASVGDRVT ITCKASRDVA IAVAWYQQKP GKVPKLLIYW ASTRHTGVPS RFSGSGSRTD FTLTISSLQP EDVADYFCHQ YSSYPFTFGS GTKLEIKRTV AAPSVFIFPP SDEQLKSGTA SVVCLLNNFY PREAKVQWKV DNALQSGNSQ ESVTEQDSKD STYSLSSTLT LSKADYEKHK VYACEVTHQG LSSPVTKSFN RGEC (Disulfide bridge: A22-A96, A147-A203, A223-C214, A229-B229, A232-B232, A264-A324, A370-A428, B22-B96, B147-B203, B223-D214, B264-B324, B370-B428, C23-C88, C134-C194, D23-D88, D134-D194)

[Efficacy]
Anti-inflammatory disease, Anti-IL-23 alpha antibody

[Diseases]
Plaque psoriasis
Psoriatic arthritis
Crohn's disease
Ulcerative colitis

[Targets]
IL23A

[Pathways of the targets]
Cytokine-cytokine receptor interaction (hsa04060)
JAK-STAT signaling pathway (hsa04630)
Th17 cell differentiation (hsa04659)

[Class]
Immunological agent
DG02019  Interleukin inhibitor

[Classification]
Anatomical Therapeutic Chemical (ATC) classification > L ANTINEOPLASTIC AND IMMUNOMODULATING AGENTS > L04 IMMUNOSUPPRESSANTS > L04A IMMUNOSUPPRESSANTS > L04AC Interleukin inhibitors > L04AC18 Risankizumab
USP drug classification > Immunological Agents > Immunological Agents, Other > Interleukin Blockers > Risankizumab
Therapeutic category of drugs in Japan > 3  Agents affecting metabolism > 39  Other agents affecting metabolism > 399  Miscellaneous > 3999  Others
Drug groups > Immunological agent > DG02019  Interleukin inhibitor
Drug classes > Immunological agent > DG02019  Interleukin inhibitor
Target-based classification of drugs > Signaling molecules and receptors > Cytokines > Interleukins > IL23A
New drug approvals in the USA [br08319.html] > New molecular entities and new therapeutic biological products
New drug approvals in Europe [br08329.html] > European public assessment reports (EPAR) authorised medicine
New drug approvals in Japan [br08318.html] > Drugs with new active ingredients
New drug approvals in the USA, Europe and Japan [br08328.html] > Approval dates by FDA, EMA and PMDA

[Comment]
Therapeutic category: 3999
ATC code: L04AC18
Product: D11052<JP/US>

[Cross-references]
CAS: 1612838-76-2
PubChem: 363669765
